5 reactions in ModelSEED biochemistry, ordered through shared intermediates.

1. rxn03596 | 1,2-Dichloroethane halidohydrolase | H2O + Dutch liquid <=> H+ + Cl- + 2-Chloroethanol | EC 3.8.1.5
2. rxn20211 | MOXXANAU-RXN.c | 2-Chloroethanol + Acceptor <=> 2-Chloroethanal + Donor-H2 | EC 1.1.99.-
3. rxn03598 | Chloroacetaldehyde:NAD+ oxidoreductase | H2O + NAD + 2-Chloroethanal => NADH + 2 H+ + Chloroacetic acid | EC 1.2.1.-, 1.2.1.3; dG'0 -8.6 +/- 0.4 kcal/mol (eQuilibrator)
4. rxn03599 | Chloroacetic acid halidohydrolase | H2O + Chloroacetic acid <=> H+ + Cl- + Glycolate | EC 3.8.1.2, 3.8.1.3
5. rxn45955 | unnamed reaction | 2-Chloroethanol + 2 Cytochromes-CL-Ox <=> 2 H+ + 2-Chloroethanal + 2 Cytochromes-CL-Red

These steps belong to the MetaCyc pathway 1,2-dichloroethane degradation.
Classes: Chlorinated Compound Degradation; Degradation/Utilization/Assimilation